Organism: Homo sapiens
Source: CollecTRI2
Regulator class: other regulator or complex
Content: signed links from curated resources and from text mining of abstracts (ExTRI2); counts in brackets are statements of an increase or a decrease

Targets with no sign in the literature, given a positive sign by the database's default rules (1):
- RPL3 (ribosomal protein L3): TRRUST; PMID 21705779

Regulator: KHSRP (KH-type splicing regulatory protein)
